C1x-C1y:*-O1a:C1x+C1z-C1x+C1z
KEGG reaction class RC01218 (atom-type changes at the reaction centre, the different atoms and the matched atoms)

Substrate-product pairs
- C23270 / C23271
- Gibberellin A9 / Gibberellin A4
- 5,20-Epoxytaxa-11-en-4alpha-yl acetate / 5,20-Epoxy-9alpha-hydroxytaxa-11-en-4alpha-yl acetate
- Kaur-16-en-18-oic acid / ent-7alpha-Hydroxykaur-16-en-19-oic acid
- (+)-Camphor / (+)-6-endo-Hydroxycamphor
- Paspaline / Terpendole E
- 3alpha,7alpha-Dihydroxy-5beta-cholestane / 3alpha,7alpha,12alpha-Trihydroxy-5beta-cholestane
- 6-endo-Hydroxycineole / 1,8-Cineole
- Gibberellin A1 / Gibberellin A20
- Taxusin / 7beta-Hydroxytaxusin
- 7alpha-Hydroxycholest-4-en-3-one / 4-Cholesten-7alpha,12alpha-diol-3-one
- Cucurbitadienol / 11-Hydroxycucurbitadienol
- Gibberellin A24 / Gibberellin A36
- Gibberellin A37 open lactone / Gibberellin A15 open lactone
- Terpendole G / Paspaline B
- 1,8-Cineole / 2-exo-Hydroxy-1,8-cineole
- beta-Amyrin / 16alpha-Hydroxy-beta-amyrin
- beta-Amyrin / Maniladiol
- Echinocystic acid / Oleanolic acid
- Cholic acid / Chenodeoxycholate
- (+)-Camphor / (+)-6-exo-Hydroxycamphor
- Gibberellin A12 / Gibberellin A14
- 9beta-Pimara-7,15-diene / 9beta-Pimara-7,15-diene-3beta-ol
- Gibberellin A12 aldehyde / Gibberellin A14 aldehyde
- (+)-Sandaracopimaradiene / ent-Sandaracopimaradien-3beta-ol
- Testosterone / 1alpha-Hydroxytestosterone

Reactions
- 5alpha,9alpha,10beta-Triacetoxytaxa-4(20),11-dien-2alpha,13alpha-diol + [Reduced NADPH---hemoprotein reductase] + Oxygen <=> 5alpha,9alpha,10beta-Triacetoxytaxa-4(20),11-dien-2alpha,7beta,13alpha-triol + [Oxidized NADPH---hemoprotein reductase] + H2O (R13836)
- Gibberellin A9 + 2-Oxoglutarate + Oxygen <=> Gibberellin A4 + Succinate + CO2 (R06336)
- 5,20-Epoxytaxa-11-en-4alpha-yl acetate + [Reduced NADPH---hemoprotein reductase] + Oxygen <=> 5,20-Epoxy-9alpha-hydroxytaxa-11-en-4alpha-yl acetate + [Oxidized NADPH---hemoprotein reductase] + H2O (R13550)
- Kaur-16-en-18-oic acid + [Reduced NADPH---hemoprotein reductase] + Oxygen <=> ent-7alpha-Hydroxykaur-16-en-19-oic acid + [Oxidized NADPH---hemoprotein reductase] + H2O (R06294)
- (+)-Camphor + Reduced putidaredoxin + Oxygen <=> (+)-6-endo-Hydroxycamphor + Oxidized putidaredoxin + H2O (R10047)
- Paspaline + Oxygen + NADPH + H+ <=> Terpendole E + NADP+ + H2O (R10373)
- 3alpha,7alpha-Dihydroxy-5beta-cholestane + [Reduced NADPH---hemoprotein reductase] + Oxygen <=> 3alpha,7alpha,12alpha-Trihydroxy-5beta-cholestane + [Oxidized NADPH---hemoprotein reductase] + H2O (R07204)
- 1,8-Cineole + Reduced flavodoxin + Oxygen <=> 6-endo-Hydroxycineole + Oxidized flavodoxin + H2O (R08784)
- Gibberellin A20 + 2-Oxoglutarate + Oxygen <=> Gibberellin A1 + Succinate + CO2 (R03009)
- Taxusin + [Reduced NADPH---hemoprotein reductase] + Oxygen <=> 7beta-Hydroxytaxusin + [Oxidized NADPH---hemoprotein reductase] + H2O (R09868)
- 7alpha-Hydroxycholest-4-en-3-one + [Reduced NADPH---hemoprotein reductase] + Oxygen <=> 4-Cholesten-7alpha,12alpha-diol-3-one + [Oxidized NADPH---hemoprotein reductase] + H2O (R04826)
- Cucurbitadienol + [Reduced NADPH---hemoprotein reductase] + Oxygen <=> 11-Hydroxycucurbitadienol + [Oxidized NADPH---hemoprotein reductase] + H2O (R12008)
- Gibberellin A24 + 2-Oxoglutarate + Oxygen <=> Gibberellin A36 + Succinate + CO2 (R06335)
- Gibberellin A15 open lactone <=> Gibberellin A37 open lactone (R06334)
- Paspaline B <=> Terpendole G (R10372)
- 1,8-Cineole + [Reduced NADPH---hemoprotein reductase] + Oxygen <=> 2-exo-Hydroxy-1,8-cineole + [Oxidized NADPH---hemoprotein reductase] + H2O (R10076)
- beta-Amyrin + [Reduced NADPH---hemoprotein reductase] + Oxygen <=> 16alpha-Hydroxy-beta-amyrin + [Oxidized NADPH---hemoprotein reductase] + H2O (R12367)
- beta-Amyrin + [Reduced NADPH---hemoprotein reductase] + Oxygen <=> Maniladiol + [Oxidized NADPH---hemoprotein reductase] + H2O (R11975)
- Oleanolic acid <=> Echinocystic acid (R13149)
- Chenodeoxycholate + [Reduced NADPH---hemoprotein reductase] + Oxygen <=> Cholic acid + [Oxidized NADPH---hemoprotein reductase] + H2O (R12550)
- (+)-Camphor + NADPH + H+ + Oxygen <=> (+)-6-exo-Hydroxycamphor + NADP+ + H2O (R10045)
- Gibberellin A12 <=> Gibberellin A14 (R06333)
- 9beta-Pimara-7,15-diene + [Reduced NADPH---hemoprotein reductase] + Oxygen <=> 9beta-Pimara-7,15-diene-3beta-ol + [Oxidized NADPH---hemoprotein reductase] + H2O (R11980)
- Gibberellin A12 aldehyde <=> Gibberellin A14 aldehyde (R06341)
- (+)-Sandaracopimaradiene + [Reduced NADPH---hemoprotein reductase] + Oxygen <=> ent-Sandaracopimaradien-3beta-ol + [Oxidized NADPH---hemoprotein reductase] + H2O (R11656)
- Testosterone + Reduced ferredoxin + Oxygen + H+ <=> 1alpha-Hydroxytestosterone + H2O + Oxidized ferredoxin (R11349)

Pathways
- Primary bile acid biosynthesis (rn00120)
- Indole diterpene alkaloid biosynthesis (rn00403)
- Monoterpenoid biosynthesis (rn00902)
- Diterpenoid biosynthesis (rn00904)
- Pinene, camphor and geraniol degradation (rn00907)
- Biosynthesis of various plant secondary metabolites (rn00999)
- Metabolic pathways (rn01100)
- Biosynthesis of secondary metabolites (rn01110)

Orthologs
- ent-kaurenoic acid monooxygenase [EC:1.14.14.107] (K04123)
- gibberellin 3beta-dioxygenase [EC:1.14.11.15] (K04124)
- sterol 12-alpha-hydroxylase [EC:1.14.14.139] (K07431)
- cytochrome P450 monooxygenase 1 (K12917)
- cytochrome P450 monooxygenase [EC:1.14.13.-] (K18393)
- 1,8-cineole 2-endo-monooxygenase [EC:1.14.14.133] (K21120)
- ent-sandaracopimaradiene 3-hydroxylase / syn-pimaradiene 3-monooxygenase [EC:1.14.14.70 1.14.14.68] (K21719)
- oleanolic acid C16alpha-oxidase (K26481)
- taxane 9alpha-hydroxylase [EC:1.14.14.185] (K27503)
